A drug

## Properties
* Formula: (C25H17F3N4O3)2. (C4H4O4)3
* Exact mass: 1304.2834
* Mol weight: 1305.06

## Efficacy
* Antineoplastic

## Targets
* BRAF
* EGFR

## Pathways of the targets
* MAPK signaling pathway (hsa04010)
* ErbB signaling pathway (hsa04012)
* Pathways in cancer (hsa05200)

Name of this drug: Lifirafenib maleate (USAN)
KEGG drug D11411

## Classification
* Target-based classification of drugs > Protein kinases > Serine/threonine kinases > TKL group > BRAF
* Target-based classification of drugs > Protein kinases > Receptor tyrosine kinases (RTK) > EGFR family > EGFR

## Comment
* Chemical structure group: DG03009

## Cross-references
* CAS: 1854985-74-2
* PubChem: 384585389
